Candidate Homo sapiens genes, from OCR of the figure and alias matching: AGO2, PTEN, EGFR

Caption: Antiviral pathways in silkworm. (A) The siRNAi pathway is activated by viral dsRNA, which is cleaved into siRNAs by Dicer2. Ago2 is associated with one strand of siRNA to form RISC that can target and cleave the viral RNA to inhibit viral replication. (B) The NF-kB-mediated, Imd, and STING pathways. BmCPV induces the extracellular BmPGRP-S2 to active Imd and the downstream NF-kB ortholog Relish; BmNPV infection triggers the production of cGAMP to activate BmSTING for processing Relish. Activated Relish is translocated to the nucleus to initiate the transcription of AMP. Whether AMPs have antiviral function in silkworms needs further study. (C) The JAK/STAT pathway. The extracellular ligands bind to JAK associated receptors upon stimulation, leading to the activation of JAKs, and then cytosolic STATs are phosphorylated, forming the STAT dimers, which are translocated to the nucleus to regulate the expression of antiviral genes. (D) The PPO pathway is initiated by recognizing invading microbes, and then the extracellular cSP cascade is activated to convert the zymogen PPO to active PO. PO catalyzes the formation of melanin, resulting in melanization that kill the microbes. This pathway is negatively regulated by serpins, and baculovirus can induce serpins to suppress the melanization response of host insects for survival. (E) The PI3K/Akt pathway. Activated PI3K converts PIP2 into PIP3 to cause Akt phosphorylation (p-Akt). PTEN is a negative regulator of the PI3K/AKT pathway. BmNPV induces BmPGRP2-2 to suppress PTEN, resulting in increased p-Akt that inhibits cell apoptosis. Upregulated p-Akt also causes the inhibitory phosphorylation of the transcription factor FOXO, decreasing the expression of BmPEPCK-2 and resulting in reduced autophagy genes (ATGs) expression, thereby blocking host autophagy. The inhibited apoptosis and autophagy are beneficial for viral replication. The PI3K inhibitor AZD8835 can decrease the mortality of silkworms infected with BmNPV. (F) The ERK pathway. Upon viral infection, the extracellular ligands activate EGFR (a receptor tyrosine kinase) to promote ERK phosphorylation (p-ERK) through the activation of Ras to the Raf/MEK/ERK phosphorylation cascade. p-ERK can regulate the transcription of viral genes and inhibit apoptosis. The Spry protein is a negative regulator of EGFR/ERK pathway that inhibits Ras or Raf, and both DNA and RNA viruses can downregulate Spry to increase p-ERK to ensure viral reproduction. AG1478 is a specific inhibitor of EGFR and U0126 binds to MEK to prevent p-ERK. The EGER also participates in the activation of PI3K by BmNPV. These pathways are integrated and are responsive to one another, which are complex and merit further investigation.
Paper: Insights Into the Antiviral Pathways of the Silkworm Bombyx mori. Liang Jiang. Front Immunol. 2021;12:639092. PMC7904692, F1
Pathway figure: Antiviral pathways in silkworm
